RHEA:25424: hypoxanthine phosphoribosyltransferase (part 1 of 2)

Enzyme classification: EC 2.4.2.8, hypoxanthine phosphoribosyltransferase
Equation: GMP + diphosphate = guanine + 5-phospho-alpha-D-ribose 1-diphosphate
Left side:
- GMP [guanosine 5'-monophosphate(2−)]: CHEBI:58115; formula C10H12N5O8P, charge -2; SMILES Nc1nc2c(ncn2[C@@H]2O[C@H](COP(=O)([O-])[O-])[C@@H](O)[C@H]2O)c(=O)[nH]1
- diphosphate [diphosphate(3−)]: CHEBI:33019; formula HO7P2, charge -3; SMILES O=P([O-])([O-])OP(=O)([O-])O
Right side:
- guanine: CHEBI:16235; formula C5H5N5O, charge 0; SMILES Nc1nc2[nH]cnc2c(=O)[nH]1
- 5-phospho-alpha-D-ribose 1-diphosphate [5-O-phosphonato-α-D-ribofuranosyl diphosphate(5−)]: CHEBI:58017; formula C5H8O14P3, charge -5; SMILES O=P([O-])([O-])OC[C@H]1O[C@H](OP(=O)([O-])OP(=O)([O-])[O-])[C@H](O)[C@@H]1O
Reaction SMILES (left to right): NC1=NC2=C(N=CN2[C@@H]2O[C@H](COP(=O)([O-])[O-])[C@@H](O)[C@H]2O)C(=O)N1.O=P([O-])([O-])OP(=O)([O-])O>>NC1=NC2=C(N=CN2)C(=O)N1.O=P([O-])([O-])OC[C@H]1O[C@H](OP(=O)([O-])OP(=O)([O-])[O-])[C@H](O)[C@@H]1O
Status: approved, chemically balanced.
Gene Ontology function: GO:0052657 guanine phosphoribosyltransferase activity
Cross-references: EcoCyc GUANPRIBOSYLTRAN-RXN; M-CSA M0048; MetaCyc GUANPRIBOSYLTRAN-RXN; KEGG R01229

Enzymes curated in Swiss-Prot (228 proteins, 220 organisms):
- Escherichia coli (strain K12): hpt, Hypoxanthine phosphoribosyltransferase (P0A9M2; physiological direction right-to-left; experimental; PMID:12070315); gpt, Xanthine-guanine phosphoribosyltransferase (P0A9M5; physiological direction right-to-left; experimental; PMID:3886014, PMID:9100006)
- Homo sapiens (Human): HPRT1, Hypoxanthine-guanine phosphoribosyltransferase (P00492; physiological direction right-to-left; experimental; PMID:10338013, PMID:19527031)
- Methanothermobacter marburgensis (strain ATCC BAA-927 / DSM 2133 / JCM 14651 / NBRC 100331 / OCM 82 / Marburg) (Methanobacterium thermoautotrophicum): hpt, Hypoxanthine/guanine phosphoribosyltransferase (O33174; experimental; PMID:10074097)
- Mycobacterium tuberculosis (strain ATCC 25618 / H37Rv): hpt, Hypoxanthine-guanine phosphoribosyltransferase (P9WHQ9; physiological direction right-to-left; experimental; PMID:19362594, PMID:25915781, PMID:28082125)
- Saccharomyces cerevisiae (strain ATCC 204508 / S288c) (Baker's yeast): HPT1, Hypoxanthine-guanine phosphoribosyltransferase (Q04178; physiological direction right-to-left; experimental; PMID:18245832)
- Toxoplasma gondii: HPRT, Hypoxanthine-guanine-xanthine phosphoribosyltransferase (Q26997; physiological direction right-to-left; experimental; PMID:10545171, PMID:11188695)
- Aciduliprofundum boonei (strain DSM 19572 / T469): hpt, Hypoxanthine/guanine phosphoribosyltransferase (B5IAJ6; by sequence model)
- Actinobacillus pleuropneumoniae serotype 5b (strain L20): gpt, Xanthine-guanine phosphoribosyltransferase (A3MYX7; physiological direction right-to-left; by sequence model)
- Actinobacillus succinogenes (strain ATCC 55618 / DSM 22257 / CCUG 43843 / 130Z): gpt, Xanthine-guanine phosphoribosyltransferase (A6VKR2; physiological direction right-to-left; by sequence model)
- Aeromonas hydrophila subsp. hydrophila (strain ATCC 7966 / DSM 30187 / BCRC 13018 / CCUG 14551 / JCM 1027 / KCTC 2358 / NCIMB 9240 / NCTC 8049): gpt, Xanthine-guanine phosphoribosyltransferase (A0KNR2; physiological direction right-to-left; by sequence model)
- Aeromonas salmonicida (strain A449): gpt, Xanthine-guanine phosphoribosyltransferase (A4SJF2; physiological direction right-to-left; by sequence model)
- Agrobacterium fabrum (strain C58 / ATCC 33970) (Agrobacterium tumefaciens (strain C58)): gpt, Xanthine-guanine phosphoribosyltransferase (Q8UEM6; physiological direction right-to-left; by sequence model)
- Aliivibrio fischeri (strain ATCC 700601 / ES114) (Vibrio fischeri): gpt, Xanthine-guanine phosphoribosyltransferase (Q5E6W3; physiological direction right-to-left; by sequence model)
- Aliivibrio salmonicida (strain LFI1238) (Vibrio salmonicida (strain LFI1238)): gpt, Xanthine-guanine phosphoribosyltransferase (B6EIE9; physiological direction right-to-left; by sequence model)
- Aquifex aeolicus (strain VF5): hpt, Hypoxanthine-guanine phosphoribosyltransferase (O66821; physiological direction right-to-left; by similarity)
- Bacillus subtilis (strain 168): hprT, Hypoxanthine-guanine phosphoribosyltransferase (P37472; physiological direction right-to-left; by similarity)
- Bos taurus (Bovine): HPRT1, Hypoxanthine-guanine phosphoribosyltransferase (Q3SZ18; physiological direction right-to-left; by similarity)
- Bradyrhizobium diazoefficiens (strain JCM 10833 / BCRC 13528 / IAM 13628 / NBRC 14792 / USDA 110): gpt, Xanthine-guanine phosphoribosyltransferase (Q89IM4; physiological direction right-to-left; by sequence model)
- Brucella abortus (strain 2308): gpt, Xanthine-guanine phosphoribosyltransferase (Q2YQ27; physiological direction right-to-left; by sequence model)
- Brucella anthropi (strain ATCC 49188 / DSM 6882 / CCUG 24695 / JCM 21032 / LMG 3331 / NBRC 15819 / NCTC 12168 / Alc 37) (Ochrobactrum anthropi): gpt, Xanthine-guanine phosphoribosyltransferase (A6X0U5; physiological direction right-to-left; by sequence model)
- Brucella canis (strain ATCC 23365 / NCTC 10854 / RM-666): gpt, Xanthine-guanine phosphoribosyltransferase (A9MB59; physiological direction right-to-left; by sequence model)
- Brucella melitensis biotype 1 (strain ATCC 23456 / CCUG 17765 / NCTC 10094 / 16M): gpt, Xanthine-guanine phosphoribosyltransferase (Q8YH64; physiological direction right-to-left; by sequence model)
- Brucella suis (strain ATCC 23445 / NCTC 10510): gpt, Xanthine-guanine phosphoribosyltransferase (B0CGJ6; physiological direction right-to-left; by sequence model)
- Brucella suis biovar 1 (strain 1330): gpt, Xanthine-guanine phosphoribosyltransferase (Q8G0P3; physiological direction right-to-left; by sequence model)
- Buchnera aphidicola subsp. Acyrthosiphon pisum (strain APS) (Acyrthosiphon pisum symbiotic bacterium): hpt, Hypoxanthine phosphoribosyltransferase (P57291; physiological direction right-to-left; by similarity); gpt, Xanthine-guanine phosphoribosyltransferase (P57339; physiological direction right-to-left; by sequence model)
- Buchnera aphidicola subsp. Baizongia pistaciae (strain Bp): gpt, Xanthine-guanine phosphoribosyltransferase (Q89AN2; physiological direction right-to-left; by sequence model)
- Buchnera aphidicola subsp. Schizaphis graminum (strain Sg): gpt, Xanthine-guanine phosphoribosyltransferase (Q8K9R8; physiological direction right-to-left; by sequence model); hpt, Hypoxanthine phosphoribosyltransferase (Q8K9U8; physiological direction right-to-left; by similarity)
- Canis lupus familiaris (Dog) (Canis familiaris): HPRT1, Hypoxanthine-guanine phosphoribosyltransferase (Q6WIT9; physiological direction right-to-left; by similarity)
- Cereibacter sphaeroides (strain ATCC 17023 / DSM 158 / JCM 6121 / CCUG 31486 / LMG 2827 / NBRC 12203 / NCIMB 8253 / ATH 2.4.1.) (Rhodobacter sphaeroides): gpt, Xanthine-guanine phosphoribosyltransferase (Q3J3Y6; physiological direction right-to-left; by sequence model)
- Cereibacter sphaeroides (strain ATCC 17025 / ATH 2.4.3) (Rhodobacter sphaeroides): gpt, Xanthine-guanine phosphoribosyltransferase (A4WRD6; physiological direction right-to-left; by sequence model)
- Cereibacter sphaeroides (strain ATCC 17029 / ATH 2.4.9) (Rhodobacter sphaeroides): gpt, Xanthine-guanine phosphoribosyltransferase (A3PIG2; physiological direction right-to-left; by sequence model)
- Chelativorans sp. (strain BNC1): gpt, Xanthine-guanine phosphoribosyltransferase (Q11IP4; physiological direction right-to-left; by sequence model)
- Chromohalobacter israelensis (strain ATCC BAA-138 / DSM 3043 / CIP 106854 / NCIMB 13768 / 1H11) (Chromohalobacter salexigens): gpt, Xanthine-guanine phosphoribosyltransferase (Q1QVR0; physiological direction right-to-left; by sequence model)
- Citrobacter koseri (strain ATCC BAA-895 / CDC 4225-83 / SGSC4696): gpt, Xanthine-guanine phosphoribosyltransferase (A8AKQ0; physiological direction right-to-left; by sequence model)
- Cricetulus griseus (Chinese hamster) (Cricetulus barabensis griseus): HPRT1, Hypoxanthine-guanine phosphoribosyltransferase (P00494; physiological direction right-to-left; by similarity)
- Crithidia fasciculata: HGPRT, Hypoxanthine-guanine phosphoribosyltransferase (Q27541)
- Cronobacter sakazakii (strain ATCC BAA-894) (Enterobacter sakazakii): gpt, Xanthine-guanine phosphoribosyltransferase (A7MEN2; physiological direction right-to-left; by sequence model)
- Desulfotalea psychrophila (strain LSv54 / DSM 12343): gpt, Xanthine-guanine phosphoribosyltransferase (Q6AQG4; physiological direction right-to-left; by sequence model)
- Dictyostelium discoideum (Social amoeba): hprT, Hypoxanthine-guanine phosphoribosyltransferase (Q54NJ8)
- Edwardsiella ictaluri (strain 93-146): gpt, Xanthine-guanine phosphoribosyltransferase (C5B9M4; physiological direction right-to-left; by sequence model)
- Enterobacter sp. (strain 638): gpt, Xanthine-guanine phosphoribosyltransferase (A4W6X0; physiological direction right-to-left; by sequence model)
- Enterococcus faecalis (strain ATCC 700802 / V583): hpt, Hypoxanthine-guanine phosphoribosyltransferase (Q839B2; physiological direction right-to-left; by similarity)
- Erwinia tasmaniensis (strain DSM 17950 / CFBP 7177 / CIP 109463 / NCPPB 4357 / Et1/99): gpt, Xanthine-guanine phosphoribosyltransferase (B2VHN3; physiological direction right-to-left; by sequence model)
- Escherichia coli (strain 55989 / EAEC): gpt, Xanthine-guanine phosphoribosyltransferase (B7L3Z0; physiological direction right-to-left; by sequence model)
- Escherichia coli (strain ATCC 8739 / DSM 1576 / NBRC 3972 / NCIMB 8545 / WDCM 00012 / Crooks): gpt, Xanthine-guanine phosphoribosyltransferase (B1J0Z6; physiological direction right-to-left; by sequence model)
- Escherichia coli (strain K12 / DH10B): gpt, Xanthine-guanine phosphoribosyltransferase (B1XDY1; physiological direction right-to-left; by sequence model)
- Escherichia coli (strain K12 / MC4100 / BW2952): gpt, Xanthine-guanine phosphoribosyltransferase (C4ZT95; physiological direction right-to-left; by sequence model)
- Escherichia coli (strain SE11): gpt, Xanthine-guanine phosphoribosyltransferase (B6I018; physiological direction right-to-left; by sequence model)
- Escherichia coli (strain SMS-3-5 / SECEC): gpt, Xanthine-guanine phosphoribosyltransferase (B1LHT4; physiological direction right-to-left; by sequence model)
- Escherichia coli (strain UTI89 / UPEC): gpt, Xanthine-guanine phosphoribosyltransferase (Q1RFT3; physiological direction right-to-left; by sequence model)
- Escherichia coli O127:H6 (strain E2348/69 / EPEC): gpt, Xanthine-guanine phosphoribosyltransferase (B7UJC6; physiological direction right-to-left; by sequence model)
- Escherichia coli O139:H28 (strain E24377A / ETEC): gpt, Xanthine-guanine phosphoribosyltransferase (A7ZHZ7; physiological direction right-to-left; by sequence model)
- Escherichia coli O157:H7: gpt, Xanthine-guanine phosphoribosyltransferase (P0A9M6; physiological direction right-to-left; by sequence model)
- Escherichia coli O157:H7 (strain EC4115 / EHEC): gpt, Xanthine-guanine phosphoribosyltransferase (B5Z1I2; physiological direction right-to-left; by sequence model)
- Escherichia coli O17:K52:H18 (strain UMN026 / ExPEC): gpt, Xanthine-guanine phosphoribosyltransferase (B7N8G9; physiological direction right-to-left; by sequence model)
- Escherichia coli O1:K1 / APEC: gpt, Xanthine-guanine phosphoribosyltransferase (A1A7U9; physiological direction right-to-left; by sequence model)
- Escherichia coli O45:K1 (strain S88 / ExPEC): gpt, Xanthine-guanine phosphoribosyltransferase (B7MC88; physiological direction right-to-left; by sequence model)
- Escherichia coli O6:H1 (strain CFT073 / ATCC 700928 / UPEC): hpt, Hypoxanthine phosphoribosyltransferase (P0A9M3; physiological direction right-to-left; by similarity); gpt, Xanthine-guanine phosphoribosyltransferase (Q8FKM7; physiological direction right-to-left; by sequence model)
- Escherichia coli O6:K15:H31 (strain 536 / UPEC): gpt, Xanthine-guanine phosphoribosyltransferase (Q0TL78; physiological direction right-to-left; by sequence model)
- Escherichia coli O7:K1 (strain IAI39 / ExPEC): gpt, Xanthine-guanine phosphoribosyltransferase (B7NK87; physiological direction right-to-left; by sequence model)
- Escherichia coli O8 (strain IAI1): gpt, Xanthine-guanine phosphoribosyltransferase (B7M267; physiological direction right-to-left; by sequence model)
- Escherichia coli O81 (strain ED1a): gpt, Xanthine-guanine phosphoribosyltransferase (B7MQ74; physiological direction right-to-left; by sequence model)
- Escherichia coli O9:H4 (strain HS): gpt, Xanthine-guanine phosphoribosyltransferase (A7ZWK1; physiological direction right-to-left; by sequence model)
- Escherichia fergusonii (strain ATCC 35469 / DSM 13698 / CCUG 18766 / IAM 14443 / JCM 21226 / LMG 7866 / NBRC 102419 / NCTC 12128 / CDC 0568-73): gpt, Xanthine-guanine phosphoribosyltransferase (B7LNG2; physiological direction right-to-left; by sequence model)
- Ferroglobus placidus (strain DSM 10642 / AEDII12DO): hpt, Hypoxanthine/guanine phosphoribosyltransferase (D3S0H7; by sequence model)
- Gallus gallus (Chicken): HPRT1, Hypoxanthine-guanine phosphoribosyltransferase (Q9W719; physiological direction right-to-left; by similarity)
- Gluconobacter oxydans (strain 621H) (Gluconobacter suboxydans): gpt, Xanthine-guanine phosphoribosyltransferase (Q5FUI1; physiological direction right-to-left; by sequence model)
- Haemophilus ducreyi (strain 35000HP / ATCC 700724): gpt, Xanthine-guanine phosphoribosyltransferase (Q7VKP2; physiological direction right-to-left; by sequence model)
- Haemophilus influenzae (strain 86-028NP): gpt2, Xanthine-guanine phosphoribosyltransferase 2 (Q4QMM6; physiological direction right-to-left; by sequence model); gpt1, Xanthine-guanine phosphoribosyltransferase 1 (Q4QMP2; physiological direction right-to-left; by sequence model)
- Haemophilus influenzae (strain ATCC 51907 / DSM 11121 / KW20 / Rd): gpt1, Xanthine-guanine phosphoribosyltransferase (P43859; physiological direction right-to-left; by sequence model); hpt, Hypoxanthine phosphoribosyltransferase (P45078; physiological direction right-to-left; by similarity)
- Histophilus somni (strain 129Pt) (Haemophilus somnus): gpt, Xanthine-guanine phosphoribosyltransferase (Q0I1C0; physiological direction right-to-left; by sequence model)
- Histophilus somni (strain 2336) (Haemophilus somnus): gpt, Xanthine-guanine phosphoribosyltransferase (B0UWV5; physiological direction right-to-left; by sequence model)
- Idiomarina loihiensis (strain ATCC BAA-735 / DSM 15497 / L2-TR): gpt, Xanthine-guanine phosphoribosyltransferase (Q5QW45; physiological direction right-to-left; by sequence model)
- Jannaschia sp. (strain CCS1): gpt, Xanthine-guanine phosphoribosyltransferase (Q28PG8; physiological direction right-to-left; by sequence model)
- Klebsiella pneumoniae subsp. pneumoniae (strain ATCC 700721 / MGH 78578): gpt, Xanthine-guanine phosphoribosyltransferase (A6T532; physiological direction right-to-left; by sequence model)
- Klebsiella variicola (strain 342) (Klebsiella pneumoniae): gpt, Xanthine-guanine phosphoribosyltransferase (B5Y1E0; physiological direction right-to-left; by sequence model)
- Lactococcus lactis subsp. lactis (strain IL1403) (Streptococcus lactis): hpt, Hypoxanthine-guanine phosphoribosyltransferase (Q02522; physiological direction right-to-left; by similarity)
- Leishmania donovani: Hypoxanthine-guanine phosphoribosyltransferase (P43152)
- Listeria innocua serovar 6a (strain ATCC BAA-680 / CLIP 11262): tilS/hprT, Bifunctional protein TilS/HprT (Q92F56)
- Listeria monocytogenes serotype 4b (strain F2365): tilS/hprT, Bifunctional protein TilS/HprT (Q724J4)
- Listeria monocytogenes serovar 1/2a (strain ATCC BAA-679 / EGD-e): tilS/hprT, Bifunctional protein TilS/HprT (Q8YAC7)
- Macaca fascicularis (Crab-eating macaque) (Cynomolgus monkey): HPRT1, Hypoxanthine-guanine phosphoribosyltransferase (Q6LDD9; physiological direction right-to-left; by similarity)
- Mannheimia succiniciproducens (strain KCTC 0769BP / MBEL55E): gpt, Xanthine-guanine phosphoribosyltransferase (Q65QN6; physiological direction right-to-left; by sequence model)
- Meriones unguiculatus (Mongolian jird) (Gerbillus unguiculatus): HPRT1, Hypoxanthine-guanine phosphoribosyltransferase (P47959; physiological direction right-to-left; by similarity)
- Mesorhizobium japonicum (strain LMG 29417 / CECT 9101 / MAFF 303099) (Mesorhizobium loti (strain MAFF 303099)): gpt, Xanthine-guanine phosphoribosyltransferase (Q98NH3; physiological direction right-to-left; by sequence model)
- Methanobacterium lacus (strain AL-21): hpt, Hypoxanthine/guanine phosphoribosyltransferase (F0T7W2; by sequence model)
- Methanobacterium paludis (strain DSM 25820 / JCM 18151 / SWAN1): hpt, Hypoxanthine/guanine phosphoribosyltransferase (F6D512; by sequence model)
- Methanobrevibacter ruminantium (strain ATCC 35063 / DSM 1093 / JCM 13430 / OCM 146 / M1) (Methanobacterium ruminantium): hpt, Hypoxanthine/guanine phosphoribosyltransferase (D3DYU7; by sequence model)
- Methanocaldococcus fervens (strain DSM 4213 / JCM 15782 / AG86) (Methanococcus fervens): hpt, Hypoxanthine/guanine phosphoribosyltransferase (C7P7L7; by sequence model)
- Methanocaldococcus infernus (strain DSM 11812 / JCM 15783 / ME): hpt, Hypoxanthine/guanine phosphoribosyltransferase (D5VT38; by sequence model)
- Methanocaldococcus jannaschii (strain ATCC 43067 / DSM 2661 / JAL-1 / JCM 10045 / NBRC 100440) (Methanococcus jannaschii): hpt, Hypoxanthine/guanine phosphoribosyltransferase (Q59049; by sequence model)
- Methanocaldococcus sp. (strain FS406-22): hpt, Hypoxanthine/guanine phosphoribosyltransferase (D3S8C7; by sequence model)
- Methanocaldococcus vulcanius (strain ATCC 700851 / DSM 12094 / M7) (Methanococcus vulcanius): hpt, Hypoxanthine/guanine phosphoribosyltransferase (C9RH78; by sequence model)
- Methanocella arvoryzae (strain DSM 22066 / NBRC 105507 / MRE50): hpt, Hypoxanthine/guanine phosphoribosyltransferase (Q0W496; by sequence model)
- Methanocella paludicola (strain DSM 17711 / JCM 13418 / NBRC 101707 / SANAE): hpt, Hypoxanthine/guanine phosphoribosyltransferase (D1YVK0; by sequence model)
- Methanococcoides burtonii (strain DSM 6242 / NBRC 107633 / OCM 468 / ACE-M): hpt, Hypoxanthine/guanine phosphoribosyltransferase (Q12W31; by sequence model)
- Methanococcus aeolicus (strain ATCC BAA-1280 / DSM 17508 / OCM 812 / Nankai-3): hpt, Hypoxanthine/guanine phosphoribosyltransferase (A6UX50; by sequence model)
- Methanococcus maripaludis (strain C5 / ATCC BAA-1333): hpt, Hypoxanthine/guanine phosphoribosyltransferase (A4G043; by sequence model)
- Methanococcus maripaludis (strain C6 / ATCC BAA-1332): hpt, Hypoxanthine/guanine phosphoribosyltransferase (A9A8E9; by sequence model)
- Methanococcus maripaludis (strain C7 / ATCC BAA-1331): hpt, Hypoxanthine/guanine phosphoribosyltransferase (A6VID5; by sequence model)
- Methanococcus maripaludis (strain DSM 14266 / JCM 13030 / NBRC 101832 / S2 / LL): hpt, Hypoxanthine/guanine phosphoribosyltransferase (Q6M0X3)
- Methanococcus vannielii (strain ATCC 35089 / DSM 1224 / JCM 13029 / OCM 148 / SB): hpt, Hypoxanthine/guanine phosphoribosyltransferase (A6URC7; by sequence model)
- Methanococcus voltae (strain ATCC BAA-1334 / A3): hpt, Hypoxanthine/guanine phosphoribosyltransferase (D7DQT8; by sequence model)
- Methanocorpusculum labreanum (strain ATCC 43576 / DSM 4855 / Z): hpt, Hypoxanthine/guanine phosphoribosyltransferase (A2SPY9; by sequence model)
- Methanohalobium evestigatum (strain ATCC BAA-1072 / DSM 3721 / NBRC 107634 / OCM 161 / Z-7303): hpt, Hypoxanthine/guanine phosphoribosyltransferase (D7E9E7; by sequence model)
- Methanohalophilus mahii (strain ATCC 35705 / DSM 5219 / SLP): hpt, Hypoxanthine/guanine phosphoribosyltransferase (D5E7U7; by sequence model)
- Methanopyrus kandleri (strain AV19 / DSM 6324 / JCM 9639 / NBRC 100938): hpt, Hypoxanthine/guanine phosphoribosyltransferase (Q8TXQ0; by sequence model)
- Methanosalsum zhilinae (strain DSM 4017 / NBRC 107636 / OCM 62 / WeN5) (Methanohalophilus zhilinae): hpt, Hypoxanthine/guanine phosphoribosyltransferase (F7XQS2; by sequence model)
- Methanosarcina acetivorans (strain ATCC 35395 / DSM 2834 / JCM 12185 / C2A): hpt, Hypoxanthine/guanine phosphoribosyltransferase (Q8TSS8)
